Automatic matches of the figure's words to Homo sapiens gene names (unchecked): DYNLL1, MAP1LC3A, GTF2H1, SQSTM1, KHDRBS1, NUP62, DCTN4, BECN1, EFNA5, MTOR, RPTOR, ULK1, EIF4EBP1, RPS6KB1, RPS6KB2, PIK3CA, PIK3CB, PIK3CD, PIK3CG, PIK3R3, PIK3R4, PIK3R5, PIK3R6, PIK3R1, PIK3R2, AKT1, AKT2, AKT3

Caption: A simplified scheme of the mTORC1 signaling system. Our results demonstrate that in the presence of nutrients, vimentin facilitates mTORC1 activation by regulating Rag GTPase activation. This results in the phosphorylation of 4EBP1 and P70S6K downstream targets, which lead to protein synthesis. Moreover, activation of mTORC1 results in decreased autophagy, as demonstrated by higher levels of the autophagic flux indicator p62 and reduced LC3I conversion to LC3II. As this autophagy inhibition works even under nutrient-starved condition, in the absence of AKT activation, the results imply that vimentin inhibits autophagy by mTORC1-mediated inhibition of ULK1-Beclin pathway. In this way, vimentin promotes cell size in 2 directions: by boosting protein synthesis through mTORC1 activation and by inhibiting of protein degradation through inhibition of autophagic flux. mTORC1, mechanistic target of rapamycin kinase complex 1.
Paper: Cytoskeletal vimentin regulates cell size and autophagy through mTORC1 signaling. Ponnuswamy Mohanasundaram, et al. PLoS Biol. 2022 Sep;20(9):e3001737. PMC9469959, F7
Pathway figure: Vimentin regulates mTORC1 signaling by facilitating mTORC1 localization to lysosomes
